SynGO synapse annotation of Chrm4
GO-CAM causal activity model. Organism: Rattus norvegicus.
Rationale: Fig.6: "Electron micrographs demonstrating the subcellular localization of m3 receptor protein" - "D, m4-positive spiny dendrite (d). Asymmetrical synapses (arrows) are present on the dendritic shaft and spine head (3). Note the concentration of r reaction product in the spine neck and at the postsynaptic densities. E, Higher-magnification view of a large m4-immunoreactive spine (s) with apparent accumulation of reaction product at the postsynaptic densities (arrows)." - Based on the known transmembrane topology of the protein, the "integral component of ... membrane" term was chosen.. Experimental description: "Twelve young adult male Sprague-Dawley (Harlan) rats were deeply anesthetized ..."
Gene products: Chrm4

Annotated activities:
1. activity of Chrm4 [electron microscopy, immunodetection assay: PMID 8182478]
   occurs in: postsynaptic density membrane (part of glutamatergic synapse (part of striatum)) [PMID 8182478]